TMEM59L (Homo sapiens): relations recorded in Comparative Toxicogenomics Database

TMEM59L is affected by Arsenic [PMID 25304211]; acrylamide [PMID 32763439]; atrazine [PMID 22378314, 31315571]; benzo[a]pyrene [PMID 20106945, 22316170, 27901495]; folic acid [PMID 21867686]; fonofos [PMID 22847954]; hydroquinone O-beta-D-glucopyranoside [PMID 17103032]; kojic acid [PMID 16595896]; lead(0) [PMID 28903495]; paracetamol [PMID 22230336]; parathion [PMID 22847954]; sunitinib [PMID 31533062]; terbufos [PMID 22847954]; trichostatin A [PMID 28542535]; tris(2-butoxyethyl) phosphate [PMID 29024780]; valproic acid [PMID 15901671, 28001369].